Organism: Homo sapiens
Source: CollecTRI2
Regulator class: candidate transcription cofactor
Content: signed links from curated resources and from text mining of abstracts (ExTRI2); counts in brackets are statements of an increase or a decrease

Activated targets (35):
- ADARB1 (adenosine deaminase RNA specific B1): ExTRI2; PMID 36221913
- AKT1 (AKT serine/threonine kinase 1): ExTRI2; PMID 33758188, 33516665
- ASXL2 (ASXL transcriptional regulator 2): ExTRI2; PMID 26416890
- BAX (BCL2 associated X, apoptosis regulator): ExTRI2 (4 up, 0 down); PMID 35584569
- CAST (calpastatin): ExTRI2; PMID 31741854
- CCDC6 (coiled-coil domain containing 6): ExTRI2; PMID 31447003
- CCND1 (cyclin D1): ExTRI2 (3 up, 0 down); PMID 33529461, 34694753
- CDKN2B (cyclin dependent kinase inhibitor 2B): ExTRI2, SIGNOR (3 up, 0 down); PMID 26470845
- CFLAR (CASP8 and FADD like apoptosis regulator): ExTRI2; PMID 15543558
- COX7C (cytochrome c oxidase subunit 7C): ExTRI2, NTNU Curated; PMID 20805357
- DIDO1 (death inducer-obliterator 1): ExTRI2; PMID 32509391
- FGFBP1 (fibroblast growth factor binding protein 1): ExTRI2 (4 up, 0 down); PMID 33529461, 34694753
- HIF1A (hypoxia inducible factor 1 subunit alpha): ExTRI2 (2 up, 0 down); PMID 36656861
- IFNB1 (interferon beta 1): ExTRI2 (4 up, 0 down); PMID 35995140, 36426057
- IL1B (interleukin 1 beta): ExTRI2; PMID 12061424
- INO80 (INO80 complex ATPase subunit): ExTRI2 (3 up, 0 down); PMID 25283999, 31657441, 33658435
- IRF9 (interferon regulatory factor 9): ExTRI2 (3 up, 0 down); PMID 35995140, 30355451
- ITPR3 (inositol 1,4,5-trisphosphate receptor type 3): ExTRI2 (2 up, 0 down); PMID 35266886, 28614305
- KLF5 (KLF transcription factor 5): ExTRI2 (5 up, 1 down); PMID 33529461, 26419610, 33516665, 34694753
- LAG3 (lymphocyte activating 3): ExTRI2; PMID 36428720
- MCRS1 (microspherule protein 1): ExTRI2; PMID 26300492
- MTOR (mechanistic target of rapamycin kinase): ExTRI2 (2 up, 0 down); PMID 32819560, 33516665, 28765116
- MYCN (MYCN proto-oncogene, bHLH transcription factor): ExTRI2; PMID 37543638
- NEAT1 (nuclear paraspeckle assembly transcript 1): ExTRI2; PMID 28122578
- PRKAB1 (protein kinase AMP-activated non-catalytic subunit beta 1): ExTRI2; PMID 32819560
- PTEN (phosphatase and tensin homolog): ExTRI2 (3 up, 0 down); PMID 33155366
- PTGES (prostaglandin E synthase): ExTRI2 (2 up, 0 down); PMID 32094439
- PTGS2 (prostaglandin-endoperoxide synthase 2): ExTRI2; PMID 32094439
- RB1 (RB transcriptional corepressor 1): ExTRI2; PMID 24928783
- SMN1 (survival of motor neuron 1, telomeric): ExTRI2; PMID 35603786
- SNAI1 (snail family transcriptional repressor 1): ExTRI2; PMID 30992312
- TCEAL7 (transcription elongation factor A like 7): ExTRI2; PMID 26081045
- TCF3 (transcription factor 3): ExTRI2; PMID 28275095
- TNF (tumor necrosis factor): ExTRI2 (2 up, 0 down); PMID 17592506, 16529786
- ZNF433 (zinc finger protein 433): ExTRI2; PMID 34439859

Repressed targets (49):
- ACACA (acetyl-CoA carboxylase alpha): ExTRI2; PMID 34347929
- ASS1 (argininosuccinate synthase 1): ExTRI2; PMID 36669126
- ATF3 (activating transcription factor 3): ExTRI2; PMID 28275095
- BCL2 (BCL2 apoptosis regulator): ExTRI2 (0 up, 2 down); PMID 31000662, 29686263
- BRCA1 (BRCA1 DNA repair associated): ExTRI2; PMID 26011428, 31635116
- CADM1 (cell adhesion molecule 1): ExTRI2 (0 up, 2 down); PMID 35426938
- CAMK2D (calcium/calmodulin dependent protein kinase II delta): ExTRI2; PMID 37479714
- CCR5 (C-C motif chemokine receptor 5): ExTRI2 (0 up, 3 down); PMID 32371459
- CD38 (CD38 molecule): ExTRI2; PMID 31960425
- CD74 (CD74 molecule): ExTRI2; PMID 31960425
- CDH1 (cadherin 1): ExTRI2 (0 up, 2 down); PMID 35426938
- DCTN6 (dynactin subunit 6): ExTRI2; PMID 26419610
- DDIT3 (DNA damage inducible transcript 3): ExTRI2; PMID 28275095
- EGFR (epidermal growth factor receptor): ExTRI2; PMID 30992312
- EZH2 (enhancer of zeste 2 polycomb repressive complex 2 subunit): ExTRI2 (2 up, 2 down); PMID 30405850, 26437366
- FOXP3 (forkhead box P3): ExTRI2; PMID 37569676
- HBB (hemoglobin subunit beta): ExTRI2; PMID 30463901
- HBG1 (hemoglobin subunit gamma 1): ExTRI2 (0 up, 2 down); PMID 30463901
- HDAC1 (histone deacetylase 1): ExTRI2; PMID 25970771
- HDAC2 (histone deacetylase 2): ExTRI2 (1 up, 1 down); PMID 25970771
- HOXA1 (homeobox A1): ExTRI2; PMID 31699823
- HOXA5 (homeobox A5): ExTRI2 (1 up, 1 down); PMID 32378586
- HOXA7 (homeobox A7): ExTRI2 (1 up, 1 down); PMID 32378586
- HOXA9 (homeobox A9): ExTRI2 (1 up, 1 down); PMID 32378586
- IDO1 (indoleamine 2,3-dioxygenase 1): ExTRI2; PMID 31960425
- IRF8 (interferon regulatory factor 8): ExTRI2; PMID 32378586
- KDR (kinase insert domain receptor): ExTRI2; PMID 18449209
- LEPR (leptin receptor): ExTRI2; PMID 37028917
- MCL1 (MCL1 apoptosis regulator, BCL2 family member): ExTRI2; PMID 31000662
- MITF (melanocyte inducing transcription factor): ExTRI2 (1 up, 1 down); PMID 37240204, 31000662
- MMP2 (matrix metallopeptidase 2): ExTRI2; PMID 15500851
- MYC (MYC proto-oncogene, bHLH transcription factor): ExTRI2; PMID 34737422
- NCOR1 (nuclear receptor corepressor 1): ExTRI2; PMID 30463901
- NFKB1 (nuclear factor kappa B subunit 1): ExTRI2; PMID 31382450
- NFKB2 (nuclear factor kappa B subunit 2): ExTRI2; PMID 31382450
- PDP1 (pyruvate dehydrogenase phosphatase catalytic subunit 1): ExTRI2; PMID 35046531
- PRKAA2 (protein kinase AMP-activated catalytic subunit alpha 2): ExTRI2; PMID 34347929
- PROS1 (protein S): ExTRI2 (0 up, 5 down); PMID 35954340, 37506796
- RARA (retinoic acid receptor alpha): ExTRI2; PMID 28802580
- RRM2 (ribonucleotide reductase regulatory subunit M2): ExTRI2 (1 up, 1 down); PMID 31619462
- SDC2 (syndecan 2): ExTRI2; PMID 35426938
- SERPINE1 (serpin family E member 1): ExTRI2; PMID 35425712
- SLC7A11 (solute carrier family 7 member 11): ExTRI2 (0 up, 9 down); PMID 30907299, 35833822, 37740028, 30202049, 30788415
- SPP1 (secreted phosphoprotein 1): ExTRI2; PMID 37964637
- TEAD4 (TEA domain transcription factor 4): ExTRI2; PMID 33798262
- TNFRSF10A (TNF receptor superfamily member 10a): ExTRI2 (0 up, 3 down); PMID 34597666
- TNFRSF10B (TNF receptor superfamily member 10b): ExTRI2 (0 up, 3 down); PMID 34597666
- TP53 (tumor protein p53): ExTRI2 (0 up, 2 down); PMID 37313811
- VTCN1 (V-set domain containing T cell activation inhibitor 1): ExTRI2; PMID 34510503

Targets with no sign in the literature, given a positive sign by the database's default rules (17):
- ADAM17 (ADAM metallopeptidase domain 17): ExTRI2; PMID 19485419
- ASXL1 (ASXL transcriptional regulator 1): ExTRI2; PMID 31173190
- BRD4 (bromodomain containing 4): ExTRI2; PMID 35918352
- E2F1 (E2F transcription factor 1): ExTRI2; PMID 33764257
- FOXD1 (forkhead box D1): ExTRI2; PMID 35954332
- FOXK1 (forkhead box K1): ExTRI2; PMID 30408567
- FOXO1 (forkhead box O1): ExTRI2; PMID 28339037
- HCFC1 (host cell factor C1): ExTRI2; PMID 20805357, 33547197, 19188440
- HDAC4 (histone deacetylase 4): ExTRI2; PMID 33077485
- HLA-A (major histocompatibility complex, class I, A): ExTRI2; PMID 34439175
- IDH1 (isocitrate dehydrogenase (NADP(+)) 1): ExTRI2; PMID 36013199
- LZTS2 (leucine zipper tumor suppressor 2): ExTRI2; PMID 35287088
- PBRM1 (polybromo 1): ExTRI2; PMID 36013199
- PRKDC (protein kinase, DNA-activated, catalytic subunit): ExTRI2; PMID 35918352
- PSMD11 (proteasome 26S subunit, non-ATPase 11): ExTRI2; PMID 31173190
- PSMD3 (proteasome 26S subunit, non-ATPase 3): ExTRI2; PMID 31173190
- UBC (ubiquitin C): ExTRI2; PMID 31173190

Regulator: BAP1 (BRCA1 associated deubiquitinase 1)
